Reaction: ATP + Peptide <-> ADP + Phosphopeptide (SABIO-RK)

Arabidopsis thaliana: non-specific serine/threonine protein kinase (EC 2.7.11.1).
  Peptide + ATP => ADP + Phosphopeptide; recombinant; pH 8, 30 °C; concentration(Peptide) 6e-06 to 0.0002 M, concentration(ATP) 1e-05 M, Vmax 2.435e-09 ± 7e-11 mol s^-1 g^-1, concentration(Mn2+) 0.005 M, Km(Peptide) 1.52e-05 ± 1.8e-06 M, concentration(unknown compound) 0.00625 mg/ml
  ATP + Peptide => ADP + Phosphopeptide; recombinant; pH 8, 30 °C; concentration(unknown compound) 0.00625 mg/ml, concentration(Mn2+) 0.005 M, Km(Peptide) 4.32e-05 ± 4.4e-06 M, Vmax 2.462e-09 ± 8.5e-11 mol s^-1 g^-1, concentration(Peptide) 6e-06 to 0.0002 M, concentration(ATP) 1e-05 M
  ATP + Peptide => ADP + Phosphopeptide; recombinant; pH 8, 30 °C; concentration(Peptide) 6e-06 to 0.0002 M, concentration(Mn2+) 0.005 M, Vmax 2.173e-08 ± 1.512e-09 mol s^-1 g^-1, Km(Peptide) 0.0001312 ± 1.79e-05 M, concentration(ATP) 1e-05 M, concentration(unknown compound) 0.00625 mg/ml
  Peptide + ATP => Phosphopeptide + ADP; recombinant; pH 8, 30 °C; concentration(Mn2+) 0.005 M, concentration(unknown compound) 0.00625 mg/ml, concentration(ATP) 1e-05 M, Vmax 2.598e-09 ± 1.2e-10 mol s^-1 g^-1, Km(Peptide) 3.7e-05 ± 5.3e-06 M, concentration(Peptide) 6e-06 to 0.0002 M
  ATP + Peptide => ADP + Phosphopeptide; recombinant; pH 8, 30 °C; concentration(Mn2+) 0.005 M, Km(Peptide) 8.04e-05 ± 8e-06 M, concentration(ATP) 1e-05 M, concentration(unknown compound) 0.00625 mg/ml, Vmax 2.052e-09 ± 8.667e-11 mol s^-1 g^-1, concentration(Peptide) 6e-06 to 0.0002 M
  Peptide + ATP => ADP + Phosphopeptide; recombinant; pH 8, 30 °C; concentration(Mn2+) 0.005 M, concentration(unknown compound) 0.00625 mg/ml, concentration(Peptide) 6e-06 to 0.0002 M, Vmax 2.578e-08 ± 1.505e-09 mol s^-1 g^-1, concentration(ATP) 1e-05 M, Km(Peptide) 0.0001172 ± 1.4e-05 M
Caenorhabditis elegans: cGMP-dependent protein kinase (EC 2.7.11.12), egl-4 (O76360). Source: A cGMP-dependent protein kinase is implicated in wild-type motility in C. elegans (PMID 11181837).
  ATP + Peptide => Phosphopeptide + ADP; activated by 3',5'-Cyclic GMP; rate law Michaelis-Menten; recombinant; pH 7.5, 30 °C; concentration(ATP) 0.0002 M, concentration(Peptide) 0.0001 M, Vmax 3.5e-05 mol s^-1 g^-1, concentration(3',5'-Cyclic GMP) 1e-08 to 0.01 M, Km(3',5'-Cyclic GMP) 1.9e-07 ± 1.4e-08 M, concentration(unknown compound) 1.5e-09 M
  Peptide + ATP => Phosphopeptide + ADP; activated by 3',5'-Cyclic AMP; rate law Michaelis-Menten; recombinant; pH 7.5, 30 °C; concentration(Phosphopeptide) 0.0001 M, Km(3',5'-Cyclic AMP) 1.84e-05 ± 2e-06 M, concentration(ATP) 0.0002 M, concentration(3',5'-Cyclic AMP) 1e-08 to 0.01 M, Vmax 2.45e-05 mol s^-1 g^-1, concentration(unknown compound) 1.5e-09 M
  Peptide + ATP => Phosphopeptide + ADP; activated by 3',5'-Cyclic GMP; inhibited by KT5823
Caenorhabditis elegans: Ca2+/calmodulin-dependent protein kinase (EC 2.7.11.17).
  ATP + Peptide => ADP + Phosphopeptide; rate law Michaelis-Menten; recombinant; pH 7.5, 30 °C; concentration(Peptide) 2e-05 to 0.001 M, Km(Peptide) 0.0006569 ± 3.25e-05 M, Vmax 1.982e-06 ± 3.55e-07 mol s^-1 g^-1, concentration(Mg2+) 0.01 M, concentration(ATP) 0.0004 M
  Peptide + ATP => ADP + Phosphopeptide; rate law Michaelis-Menten; recombinant; pH 7.5, 30 °C; Km(ATP) 0.0001653 ± 7.3e-06 M, concentration(Mg2+) 0.01 M, Vmax 9e-07 ± 5.833e-08 mol s^-1 g^-1, concentration(Peptide) 0.0005 M, concentration(ATP) 2e-05 to 0.001 M
  ATP + Peptide => Phosphopeptide + ADP; rate law Michaelis-Menten; recombinant; pH 7.5, 30 °C; concentration(ATP) 2e-05 to 0.001 M, Vmax 1.558e-06 ± 1.417e-07 mol s^-1 g^-1, concentration(Mg2+) 0.01 M, concentration(Peptide) 0.0005 M, Km(ATP) 0.0002001 ± 1.75e-05 M
  Peptide + ATP => ADP + Phosphopeptide; rate law Michaelis-Menten; recombinant; pH 7.5, 30 °C; Km(Peptide) 1.88e-05 ± 1.5e-06 M, concentration(Peptide) 2e-05 to 0.001 M, concentration(Mg2+) 0.01 M, Vmax 1.932e-06 ± 9.5e-08 mol s^-1 g^-1, concentration(ATP) 0.0004 M
Eimeria tenella: cGMP-dependent protein kinase (EC 2.7.11.12), PKG (Q8MMZ8). Source: Purification and molecular characterization of cGMP-dependent protein kinase from Apicomplexan parasites. A novel chemotherapeutic target (PMID 11834729).
  ATP + Peptide => ADP + Phosphopeptide; activated by 3',5'-Cyclic GMP
  ATP + Peptide => Phosphopeptide + ADP; activated by 3',5'-Cyclic GMP
  Peptide + ATP => ADP + Phosphopeptide; activated by 3',5'-Cyclic GMP
  ATP + Peptide => ADP + Phosphopeptide; activated by 3',5'-Cyclic GMP; inhibited by beta,gamma-Methylene ATP
  Peptide + ATP => Phosphopeptide + ADP; activated by 3',5'-Cyclic GMP; inhibited by beta,gamma-Methylene ATP
  ATP + Peptide => ADP + Phosphopeptide; activated by 3',5'-Cyclic GMP; inhibited by Guanethidine
  Peptide + ATP => ADP + Phosphopeptide; activated by 3',5'-Cyclic GMP; inhibited by 4-[2-(4-Fluorophenyl)-5-(1-methylpiperidin-4-yl)-1H-pyrrol-3-yl]pyridine
Homo sapiens: non-specific protein-tyrosine kinase (EC 2.7.10.2), PTK6 (Q13882). Source: Regulation of the nonreceptor tyrosine kinase Brk by autophosphorylation and by autoinhibition (PMID 12121988).
  ATP + Peptide => ADP + Phosphopeptide; rate law Michaelis-Menten; recombinant; pH 7.5, 30 °C; Km(ATP) 8.3e-05 M, Vmax 6.167e-07 mol s^-1 g^-1, concentration(Peptide) 0.0006 M, concentration(ATP) 1e-06 to 0.001 M
  Peptide + ATP => Phosphopeptide + ADP; rate law Michaelis-Menten; recombinant; pH 7.5, 30 °C; concentration(unknown compound) 1e-06 M, concentration(Peptide) 1e-06 to 0.001 M, Vmax 6.167e-07 ± 8.333e-08 mol s^-1 g^-1, Km(Peptide) 0.000105 ± 1.2e-05 M, concentration(ATP) 0.0005 M, kcat/Km(Peptide) 300 M^-1 s^-1
  Peptide + ATP => Phosphopeptide + ADP; rate law Michaelis-Menten; recombinant; pH 7.5, 30 °C; concentration(unknown compound) 1e-06 M, concentration(ATP) 0.0005 M, Km(Peptide) 0.00054 ± 0.000103 M, concentration(Peptide) 1e-06 to 0.001 M, Vmax 4.333e-07 ± 2.667e-08 mol s^-1 g^-1, kcat/Km(Peptide) 41.67 M^-1 s^-1
  ATP + Peptide => Phosphopeptide + ADP; rate law Michaelis-Menten; recombinant; pH 7.5, 30 °C; Vmax 4.867e-06 ± 3.5e-07 mol s^-1 g^-1, concentration(unknown compound) 1e-06 M, concentration(ATP) 0.0005 M, concentration(Peptide) 1e-06 to 0.001 M, kcat/Km(Peptide) 383.3 M^-1 s^-1, Km(Peptide) 0.000655 ± 8.4e-05 M
  Peptide + ATP => ADP + Phosphopeptide; activated by Polyproline peptide; rate law Activation; recombinant; pH 7.5, 30 °C; concentration(ATP) 0.0005 M, concentration(Polyproline peptide) 1e-06 to 0.001 M, concentration(unknown compound) 1e-06 M, Activation constant(Polyproline peptide) 0.000134 M
Homo sapiens: non-specific serine/threonine protein kinase (EC 2.7.11.1).
  ATP + Peptide => Phosphopeptide + ADP; recombinant; pH 7, 30 °C; concentration(Peptide) 0.0025 M, concentration(Mn2+) 0.01 M, concentration(ATP) 0 to 5e-05 M, Vmax 1.292e-06 mol s^-1 g^-1, concentration(unknown compound) 7.5e-05 mg/ml, Km(ATP) 8e-07 M
  Peptide + ATP => ADP + Phosphopeptide; recombinant; pH 7, 30 °C; Vmax 5.083e-07 mol s^-1 g^-1, concentration(unknown compound) 0.001 mg/ml, concentration(Peptide) 0.0025 M, Km(ATP) 6.45e-05 M, concentration(Mg2+) 0.01 M, concentration(ATP) 0 to 0.0005 M
Homo sapiens: non-specific serine/threonine protein kinase (EC 2.7.11.1), AKT1 (P31749). Source: Kinetic mechanism of AKT/PKB enzyme family (PMID 16540465).
  Peptide + ATP => Phosphopeptide + ADP; rate law Rapid equilibrium ordered Bi Bi; recombinant; pH 7.4, 22 °C; Kd(ATP) 0.000154 ± 5.82e-05 M, concentration(unknown compound) 1.7e-09 M, unknown 0.5, Kd(Peptide) 1.6e-06 ± 4e-07 M, concentration(Peptide) 2.3e-07 to 7.5e-06 M, kcat 0.3667 s^-1, concentration(ATP) 7.8e-06 to 0.00025 M, Km(Peptide) 5e-07 ± 1e-07 M, Km(ATP) 5.28e-05 ± 8.9e-06 M
  Peptide + ATP => Phosphopeptide + ADP; rate law Michaelis-Menten; recombinant; pH 7.4, 22 °C; concentration(ATP) 7.8e-06 to 0.00025 M, Km(ATP) 0.0001433 ± 2.19e-05 M
  ATP + Peptide => Phosphopeptide + ADP; rate law Michaelis-Menten; recombinant; pH 7.4, 22 °C; concentration(Peptide) 2.3e-07 to 7.5e-06 M, Km(Peptide) 2.9e-06 ± 9e-07 M
  Peptide + ATP => Phosphopeptide + ADP; rate law Competitive product inhibition; recombinant; pH 7.4, 22 °C; Ki(ADP) 0.0001045 ± 7.6e-06 M, concentration(ADP) 0 to 0.001 M, concentration(ATP) 7.8e-06 to 0.00025 M, concentration(Peptide) 2e-05 M
  ATP + Peptide => Phosphopeptide + ADP; rate law Noncompetitive product inhibition; recombinant; pH 7.4, 22 °C; concentration(ATP) 2e-05 M, Ki(ADP) 0.0001199 ± 7.1e-06 M, concentration(ADP) 0 to 0.001 M, concentration(Peptide) 4.7e-07 to 7.5e-06 M
  ATP + Peptide => ADP + Phosphopeptide; rate law Noncompetitive product inhibition; recombinant; pH 7.4, 22 °C; Ki(Phosphopeptide) 0.001367 ± 0.0002376 M, concentration(Peptide) 1e-05 M
  Peptide + ATP => ADP + Phosphopeptide; inhibited by ADP; rate law Noncompetitive product inhibition; recombinant; pH 7.4, 22 °C; Ki(Phosphopeptide) 0.001373 ± 0.0001871 M, concentration(ATP) 5e-05 M
  ATP + Peptide => ADP + Phosphopeptide; inhibited by beta,gamma-Methylene ATP; rate law Competitive dead-end inhibition; recombinant; pH 7.4, 22 °C; Ki(beta,gamma-Methylene ATP) 0.001075 ± 0.0001498 M, concentration(ATP) 3.125e-05 to 0.0005 M, concentration(beta,gamma-Methylene ATP) 0 to 0.004 M, concentration(Peptide) 4e-06 M
  Peptide + ATP => ADP + Phosphopeptide; inhibited by beta,gamma-Methylene ATP; rate law Noncompetitive dead-end inhibition; recombinant; pH 7.4, 22 °C; concentration(ATP) 5e-05 M, Ki(beta,gamma-Methylene ATP) 0.001272 ± 0.0001251 M, concentration(beta,gamma-Methylene ATP) 0 to 0.002 M, concentration(Peptide) 9.4e-07 to 1.5e-05 M
  ATP + Peptide => ADP + Phosphopeptide; inhibited by Ala-peptide; rate law Uncompetitive dead-end inhibition; recombinant; pH 7.4, 22 °C; concentration(ATP) 1.56e-05 to 0.00025 M, concentration(Peptide) 2e-06 M, concentration(Ala-peptide) 0 to 0.0001 M, Ki(Ala-peptide) 1.29e-05 ± 9.1e-07 M
  Peptide + ATP => Phosphopeptide + ADP; inhibited by Ala-peptide; rate law Competitive dead-end inhibition; recombinant; pH 7.4, 22 °C; Ki(Ala-peptide) 9.4e-06 ± 9e-07 M, concentration(Ala-peptide) 0 to 0.0001 M, concentration(ATP) 5e-05 M, concentration(Peptide) 9.4e-07 to 1.5e-05 M
Homo sapiens: non-specific serine/threonine protein kinase (EC 2.7.11.1), AKT2 (P31751). Source: Kinetic mechanism of AKT/PKB enzyme family (PMID 16540465).
  Peptide + ATP => ADP + Phosphopeptide; rate law Rapid equilibrium ordered Bi Bi; recombinant; pH 7.4, 22 °C; Kd(ATP) 0.0002966 ± 9.94e-05 M, Kd(Peptide) 2.5e-06 ± 5e-07 M, concentration(ATP) 1.56e-05 to 0.0005 M, Km(Peptide) 3.4e-06 ± 7e-07 M, unknown 2, Km(ATP) 0.0003584 ± 4.72e-05 M, concentration(unknown compound) 3.3e-09 M, concentration(Peptide) 4.7e-07 to 3e-05 M, kcat 0.4167 s^-1
  Peptide + ATP => ADP + Phosphopeptide; rate law Michaelis-Menten; recombinant; pH 7.4, 22 °C; Km(ATP) 0.000564 ± 6.91e-05 M, concentration(ATP) 1.56e-05 to 0.0005 M
  Peptide + ATP => ADP + Phosphopeptide; rate law Michaelis-Menten; recombinant; pH 7.4, 22 °C; Km(ATP) 2.3e-06 ± 1e-06 M, concentration(ATP) 4.7e-07 to 3e-05 M
  Peptide + ATP => Phosphopeptide + ADP; rate law Competitive product inhibition; recombinant; pH 7.4, 22 °C; Ki(ADP) 0.000231 ± 2.1e-05 M, concentration(ATP) 1.56e-05 to 0.0005 M, concentration(Peptide) 2e-05 M, concentration(ADP) 0 to 0.001 M
  ATP + Peptide => ADP + Phosphopeptide; rate law Noncompetitive product inhibition; recombinant; pH 7.4, 22 °C; concentration(ADP) 0 to 0.001 M, Ki(ADP) 0.000774 ± 6.9e-05 M, concentration(Peptide) 9.4e-07 to 1.5e-05 M, concentration(ATP) 0.0002 M
Homo sapiens: non-specific serine/threonine protein kinase (EC 2.7.11.1), AKT3 (Q9Y243). Source: Kinetic mechanism of AKT/PKB enzyme family (PMID 16540465).
  Peptide + ATP => Phosphopeptide + ADP; rate law Rapid equilibrium ordered Bi Bi; recombinant; pH 7.4, 22 °C; unknown 0.8, Kd(Peptide) 1.52e-05 ± 9e-06 M, Km(ATP) 8.79e-05 ± 2.27e-05 M, Kd(ATP) 0.0001116 ± 6.2e-05 M, concentration(ATP) 1.56e-05 to 0.0005 M, kcat 1.983 s^-1, concentration(unknown compound) 1.7e-09 M, Km(Peptide) 1.24e-05 ± 3.9e-06 M, concentration(Peptide) 3.125e-06 to 0.0001 M
  Peptide + ATP => Phosphopeptide + ADP; rate law Michaelis-Menten; recombinant; pH 7.4, 22 °C; Km(ATP) 0.0001187 ± 4.67e-05 M, concentration(ATP) 1.56e-05 to 0.0005 M
  Peptide + ATP => Phosphopeptide + ADP; rate law Michaelis-Menten; recombinant; pH 7.4, 22 °C; Km(ATP) 2.3e-06 ± 1.1e-06 M, concentration(ATP) 3.125e-06 to 0.0001 M
  ATP + Peptide => Phosphopeptide + ADP; rate law Competitive product inhibition; recombinant; pH 7.4, 22 °C; concentration(ATP) 1.56e-05 to 0.0005 M, concentration(Peptide) 2e-05 M, Ki(ADP) 0.000113 ± 7.2e-06 M, concentration(ADP) 0 to 0.001 M
  Peptide + ATP => Phosphopeptide + ADP; rate law Noncompetitive product inhibition; recombinant; pH 7.4, 22 °C; concentration(Peptide) 9.4e-07 to 1.5e-05 M, Ki(ADP) 0.000661 ± 4.1e-05 M, concentration(ATP) 0.0001 M, concentration(ADP) 0 to 0.001 M
Homo sapiens: protein kinase C (EC 2.7.11.13), PKN1 (Q16512). Source: Protein kinase C-related kinase targets nuclear localization signals in a subset of class IIa histone deacetylases (PMID 20188095).
  Peptide + ATP => ADP + Phosphopeptide
  values for mutant PRK1 (only residues 511-942), pH 7.6, 25.0 °C: Km(Peptide) 2.06e-05 M
  values for mutant PRK2 (only residues 511-942), pH 7.6, 25.0 °C: Km(Peptide) 1.583e-05 M
Homo sapiens: protein kinase C (EC 2.7.11.13), PKN2 (Q16513). Source: Protein kinase C-related kinase targets nuclear localization signals in a subset of class IIa histone deacetylases (PMID 20188095).
  ATP + Peptide => Phosphopeptide + ADP
  values for mutant PRK1 (only residues 511-942), pH 7.6, 25.0 °C: Km(Peptide) 2.06e-05 M
  values for mutant PRK2 (only residues 511-942), pH 7.6, 25.0 °C: Km(Peptide) 1.583e-05 M
Trypanosoma brucei: tau-protein kinase (EC 2.7.11.26), GSK3 (Q388M1). Source: Glycogen synthase kinase 3 is a potential drug target for African trypanosomiasis therapy (PMID 18644955).
  Peptide + ATP => ADP + Phosphopeptide; recombinant; 30 °C; Km(Peptide) 2.4e-06 M, Km(ATP) 4.5e-06 M
  ATP + Peptide => ADP + Phosphopeptide; inhibited by GW8510
  ATP + Peptide => ADP + Phosphopeptide; inhibited by Cdk1/2 inhibitor III
  Peptide + ATP => Phosphopeptide + ADP; inhibited by 2-Cyanoethyl alsterpaullone
  ATP + Peptide => ADP + Phosphopeptide; inhibited by SU9516
  Peptide + ATP => ADP + Phosphopeptide; inhibited by SB-415286
  Peptide + ATP => ADP + Phosphopeptide; inhibited by N-(4-{(Z)-Cyano[4-(2-methyl-2-propanyl)-1,3-thiazol-2(3H)-ylidene]methyl}-2-pyrimidinyl)-4-(dimethylamino)butanamide
  ATP + Peptide => Phosphopeptide + ADP; inhibited by N-(4-{(Z)-Cyano[4-(2-methyl-2-propanyl)-1,3-thiazol-2(3H)-ylidene]methyl}-2-pyrimidinyl)-1-methyl-4-piperidinecarboxamide
  ATP + Peptide => ADP + Phosphopeptide; inhibited by N-(4-{(Z)-Cyano[4-(2-methyl-2-propanyl)-1,3-thiazol-2(3H)-ylidene]methyl}-2-pyrimidinyl)-4-piperidinecarboxamide
  ATP + Peptide => ADP + Phosphopeptide; inhibited by 1-Acetyl-N-(4-{(Z)-cyano[4-(2-methyl-2-propanyl)-1,3-thiazol-2(3H)-ylidene]methyl}-2-pyrimidinyl)-4-piperidinecarboxamide
  Peptide + ATP => ADP + Phosphopeptide; inhibited by N-(4-{(Z)-Cyano[4-(2-methyl-2-propanyl)-1,3-thiazol-2(3H)-ylidene]methyl}-2-pyrimidinyl)-1-(N,N-dimethylglycyl)-4-piperidinecarboxamide
  ATP + Peptide => ADP + Phosphopeptide; inhibited by (2Z)-(2-{[4-(2,5-Dioxo-1-pyrrolidinyl)butyl]amino}-4-pyrimidinyl)[4-(2-methyl-2-propanyl)-1,3-thiazol-2(3H)-ylidene]acetonitrile